Category: Universal ribosomal protein uS2
Organism: Homo sapiens
Source: UniProt family, family

Members (3):
MRPS2, RPSA, RPSA2